EC 1.1.1.146: 11beta-hydroxysteroid dehydrogenase (BRENDA) (part 15 of 15)

Koike, T.; Shiraki, R.; Sasuga, D.; Hosaka, M.; Kawano, T.; Fukudome, H.; Kurosawa, K.; Moritomo, A.; Mimasu, S.; Ishii, H.; Yoshimura, S. Discovery and biological evaluation of potent and orally active human 11beta-hydroxysteroid dehydrogenase type 1 inhibitors for the treatment of type 2 diabetes mellitus (2019), Chem. Pharm. Bull., 67, 824-838 .
Organisms: Homo sapiens
Protein: HSD11B1 (P28845)
Natural substrates and products: cortisone + NADPH + H+ -> cortisol + NADP+
Cofactors: NADPH
Inhibitors (-): (2R)-1,1,1-trifluoro-2-(3-[(2R)-4-[4-fluoro-2-(trifluoromethyl)phenyl]-2-methylpiperazine-1-sulfonyl]phenyl)propan-2-ol (HSD-016); (6S)-6-(2-hydroxy-2-methylpropyl)-3-[(1S)-1-[4-(1-methyl-2-oxo-1,2-dihydropyridin-4-yl)phenyl]ethyl]-6-phenyl-1,3-oxazinan-2-one (BI-135585); 2-[2-(4,5-dicyclopropyl-4H-1,2,4-triazol-3-yl)propan-2-yl]pyrazine; 2-[2-(4,5-dicyclopropyl-4H-1,2,4-triazol-3-yl)propan-2-yl]pyridine; 3,4-dicyclopropyl-5-[2-(1H-pyrrol-1-yl)propan-2-yl]-4H-1,2,4-triazole; 3,4-dicyclopropyl-5-[2-(3,5-dichlorothiophen-2-yl)propan-2-yl]-4H-1,2,4-triazole; 3,4-dicyclopropyl-5-[2-(3-fluorothiophen-2-yl)propan-2-yl]-4H-1,2,4-triazole; 3,4-dicyclopropyl-5-[2-(5-fluorothiophen-2-yl)propan-2-yl]-4H-1,2,4-triazole; 3,4-dicyclopropyl-5-[2-(5-methylthiophen-2-yl)propan-2-yl]-4H-1,2,4-triazole; 3,4-dicyclopropyl-5-[2-(thiophen-2-yl)propan-2-yl]-4H-1,2,4-triazole; 3,4-dicyclopropyl-5-[2-[3-fluoro-5-(trifluoromethyl)thiophen-2-yl]propan-2-yl]-4H-1,2,4-triazole (potent and selective inhibitor for isoform 11beta-HSD1); 3,4-dicyclopropyl-5-[2-[5-(trifluoromethyl)thiophen-2-yl] -propan-2-yl]-4H-1,2,4-triazole; 3-chloro-2-methyl-N-[4-[2-(3-oxomorpholin-4-yl)ethyl]-1,3-thiazol-2-yl]benzene-1-sulfonamide (BVT-3498); 3-cyclobutyl-4-cyclopropyl-5-[2-(thiophen-2-yl)propan-2-yl]-4H-1,2,4-triazole; 3-cyclohexyl-4-cyclopropyl-5-[2-(thiophen-2-yl)propan-2-yl]-4H-1,2,4-triazole; 3-cyclopentyl-4-cyclopropyl-5-[2-(thiophen-2-yl)propan-2-yl]-4H-1,2,4-triazole; 3-tert-butyl-4-cyclopropyl-5-[2-(thiophen-2-yl)propan-2-yl]-4H-1,2,4-triazole; 3-[2-(3-chlorothiophen-2-yl)propan-2-yl]-4,5-dicyclopropyl-4H-1,2,4-triazole; 3-[2-(4-bromothiophen-2-yl)propan-2-yl]-4,5-dicyclopropyl-4H-1,2,4-triazole; 3-[2-(5-bromothiophen-2-yl)propan-2-yl]-4,5-dicyclopropyl-4H-1,2,4-triazole; 3-[2-(5-bromothiophen-2-yl)propan-2-yl]-5-cyclopropyl-4-(2-phenylethyl)-4H-1,2,4-triazole; 3-[2-(5-bromothiophen-2-yl)propan-2-yl]-5-cyclopropyl-4-(cyclopropylmethyl)-4H-1,2,4-triazole; 3-[2-(5-bromothiophen-2-yl)propan-2-yl]-5-cyclopropyl-4-(propan-2-yl)-4H-1,2,4-triazole; 3-[2-(5-bromothiophen-2-yl)propan-2-yl]-5-cyclopropyl-4-ethyl-4H-1,2,4-triazole; 3-[2-(5-bromothiophen-2-yl)propan-2-yl]-5-cyclopropyl-4-methyl-4H-1,2,4-triazole; 3-[2-(5-bromothiophen-2-yl)propan-2-yl]-5-cyclopropyl-4-propyl-4H-1,2,4-triazole; 3-[2-(5-chloro-3-fluorothiophen-2-yl)propan-2-yl]-4,5-dicyclopropyl-4H-1,2,4-triazole; 3-[2-(5-chlorothiophen-2-yl)propan-2-yl]-4,5-dicyclopropyl-4H-1,2,4-triazole; 3-[trans-1-(4-chlorophenyl)-3-fluorocyclobutyl]-4,5-dicyclopropyl-4H-1,2,4-triazole (MK-0916); 3-[[(2-chlorophenyl)methyl]sulfanyl]-4-methyl-5-(2-methylphenyl)-4H-1,2,4-triazole; 4-benzyl-3-[2-(5-bromothiophen-2-yl)propan-2-yl]-5-cyclopropyl-4H-1,2,4-triazole; 4-cyclopropyl-3-(cyclopropylmethyl)-5-[2-(thiophen-2-yl)propan-2-yl]-4H-1,2,4-triazole; 4-cyclopropyl-3-propyl-5-[2-(thiophen-2-yl)propan-2-yl]-4H-1,2,4-triazole; 4-cyclopropyl-3-[2-(thiophen-2-yl)propan-2-yl]-4H-1,2,4-triazole; 4-[2-(4,5-dicyclopropyl-4H-1,2,4-triazol-3-yl)propan-2-yl]pyridine; 5-[2-(4,5-dicyclopropyl-4H-1,2,4-triazol-3-yl)propan-2-yl]thiophene-2-carbonitrile; AMG-221; BI-135585; BVT-3498; HSD-016; MK-0916; PF-915275
IC50: 0.0000048 mM for 3-[2-(5-bromothiophen-2-yl)propan-2-yl]-5-cyclopropyl-4-methyl-4H-1,2,4-triazole (isoform 11beta-HSD1, at pH 6.6 and 25°C); 0.0000079 mM for 3-[2-(5-bromothiophen-2-yl)propan-2-yl]-4,5-dicyclopropyl-4H-1,2,4-triazole (isoform 11beta-HSD1, at pH 6.6 and 25°C); 0.0000086 mM for 3-[2-(5-bromothiophen-2-yl)propan-2-yl]-5-cyclopropyl-4-propyl-4H-1,2,4-triazole (isoform 11beta-HSD1, at pH 6.6 and 25°C); 0.0000087 mM for 3-[2-(5-chloro-3-fluorothiophen-2-yl)propan-2-yl]-4,5-dicyclopropyl-4H-1,2,4-triazole (isoform 11beta-HSD1, at pH 6.6 and 25°C); 0.0000096 mM for 3-[2-(5-bromothiophen-2-yl)propan-2-yl]-5-cyclopropyl-4-ethyl-4H-1,2,4-triazole (isoform 11beta-HSD1, at pH 6.6 and 25°C); 0.00001 mM for 3-cyclohexyl-4-cyclopropyl-5-[2-(thiophen-2-yl)propan-2-yl]-4H-1,2,4-triazole (isoform 11beta-HSD1, at pH 6.6 and 25°C); 0.000011 mM for 3,4-dicyclopropyl-5-[2-(5-fluorothiophen-2-yl)propan-2-yl]-4H-1,2,4-triazole (isoform 11beta-HSD1, at pH 6.6 and 25°C); 0.000012 mM for 3,4-dicyclopropyl-5-[2-(3-fluorothiophen-2-yl)propan-2-yl]-4H-1,2,4-triazole (isoform 11beta-HSD1, at pH 6.6 and 25°C); 0.000012 mM for 3-[2-(4-bromothiophen-2-yl)propan-2-yl]-4,5-dicyclopropyl-4H-1,2,4-triazole (isoform 11beta-HSD1, at pH 6.6 and 25°C); 0.000012 mM for 3-[2-(5-bromothiophen-2-yl)propan-2-yl]-5-cyclopropyl-4-(cyclopropylmethyl)-4H-1,2,4-triazole (isoform 11beta-HSD1, at pH 6.6 and 25°C); 0.000013 mM for 3,4-dicyclopropyl-5-[2-(3,5-dichlorothiophen-2-yl)propan-2-yl]-4H-1,2,4-triazole (isoform 11beta-HSD1, at pH 6.6 and 25°C); 0.000013 mM for 3-cyclobutyl-4-cyclopropyl-5-[2-(thiophen-2-yl)propan-2-yl]-4H-1,2,4-triazole (isoform 11beta-HSD1, at pH 6.6 and 25°C); 0.000014 mM for 3-cyclopentyl-4-cyclopropyl-5-[2-(thiophen-2-yl)propan-2-yl]-4H-1,2,4-triazole (isoform 11beta-HSD1, at pH 6.6 and 25°C); 0.000014 mM for 3-[2-(3-chlorothiophen-2-yl)propan-2-yl]-4,5-dicyclopropyl-4H-1,2,4-triazole (isoform 11beta-HSD1, at pH 6.6 and 25°C); 0.000014 mM for 3-[2-(5-bromothiophen-2-yl)propan-2-yl]-5-cyclopropyl-4-(propan-2-yl)-4H-1,2,4-triazole (isoform 11beta-HSD1, at pH 6.6 and 25°C); 0.000015 mM for 3-[2-(5-chlorothiophen-2-yl)propan-2-yl]-4,5-dicyclopropyl-4H-1,2,4-triazole (isoform 11beta-HSD1, at pH 6.6 and 25°C); 0.000016 mM for 3-tert-butyl-4-cyclopropyl-5-[2-(thiophen-2-yl)propan-2-yl]-4H-1,2,4-triazole (isoform 11beta-HSD1, at pH 6.6 and 25°C); 0.000019 mM for 3,4-dicyclopropyl-5-[2-(5-methylthiophen-2-yl)propan-2-yl]-4H-1,2,4-triazole (isoform 11beta-HSD1, at pH 6.6 and 25°C); 0.000022 mM for 4-benzyl-3-[2-(5-bromothiophen-2-yl)propan-2-yl]-5-cyclopropyl-4H-1,2,4-triazole (isoform 11beta-HSD1, at pH 6.6 and 25°C); 0.000023 mM for 3,4-dicyclopropyl-5-[2-(thiophen-2-yl)propan-2-yl]-4H-1,2,4-triazole (isoform 11beta-HSD1, at pH 6.6 and 25°C); 0.000024 mM for 3,4-dicyclopropyl-5-[2-[5-(trifluoromethyl)thiophen-2-yl] -propan-2-yl]-4H-1,2,4-triazole (isoform 11beta-HSD1, at pH 6.6 and 25°C); 0.000043 mM for 3-[2-(5-bromothiophen-2-yl)propan-2-yl]-5-cyclopropyl-4-(2-phenylethyl)-4H-1,2,4-triazole (isoform 11beta-HSD1, at pH 6.6 and 25°C); 0.000051 mM for 4-cyclopropyl-3-(cyclopropylmethyl)-5-[2-(thiophen-2-yl)propan-2-yl]-4H-1,2,4-triazole (isoform 11beta-HSD1, at pH 6.6 and 25°C); 0.000051 mM for 4-cyclopropyl-3-propyl-5-[2-(thiophen-2-yl)propan-2-yl]-4H-1,2,4-triazole (isoform 11beta-HSD1, at pH 6.6 and 25°C); 0.000095 mM for 5-[2-(4,5-dicyclopropyl-4H-1,2,4-triazol-3-yl)propan-2-yl]thiophene-2-carbonitrile (isoform 11beta-HSD1, at pH 6.6 and 25°C); 0.000134 mM for 3,4-dicyclopropyl-5-[2-(1H-pyrrol-1-yl)propan-2-yl]-4H-1,2,4-triazole (isoform 11beta-HSD1, at pH 6.6 and 25°C); 0.000343 mM for 4-[2-(4,5-dicyclopropyl-4H-1,2,4-triazol-3-yl)propan-2-yl]pyridine (isoform 11beta-HSD1, at pH 6.6 and 25°C); 0.000591 mM for 2-[2-(4,5-dicyclopropyl-4H-1,2,4-triazol-3-yl)propan-2-yl]pyridine (isoform 11beta-HSD1, at pH 6.6 and 25°C); 0.003 mM for 2-[2-(4,5-dicyclopropyl-4H-1,2,4-triazol-3-yl)propan-2-yl]pyrazine (IC50 above 0.003 mM, isoform 11beta-HSD1, at pH 6.6 and 25°C)
IC50: 0.003 mM for 4-cyclopropyl-3-[2-(thiophen-2-yl)propan-2-yl]-4H-1,2,4-triazole (IC50 above 0.003 mM, isoform 11beta-HSD1, at pH 6.6 and 25°C)
Localisation: microsome
Source tissue: liver
Names used: 11beta-HSD1 (isoform); 11beta-hydroxysteroid dehydrogenase type 1

Han, J.; Sun, W.; Gao, F. Role of 11beta-hydroxysteroid dehydrogenase in bone metabolism (2017), Chinese J. Tissue Eng. Res., 21, 5203-5208 .
Organisms: Homo sapiens
Function: physiological function (isoform 11beta-HSD1 activity is closely related to osteoblast differentiation)
Expression: down-regulated (continuous exposure to glucocorticoid indirectly inhibits the activity of isoform 11beta-HSD1); up-regulated (short-term exposure to glucocorticoid increases the activity of isoform 11beta-HSD1)
Names used: 11beta-HSD1 (isoform); 11beta-hydroxysteroid dehydrogenase

Hussey, M.; Holleran, G.; Smith, S.; Sherlock, M.; McNamara, D. The role and regulation of the 11 beta-hydroxysteroid dehydrogenase enzyme system in patients with inflammatory bowel disease (2017), Digest. Dis. Sci., 62, 3385-3390 .
Organisms: Homo sapiens
Protein: HSD11B1 (P28845), HSD11B2 (P80365)
Natural substrates and products: cortisol + NAD+ -> cortisone + NADH + H+ (the reaction is catalyzed by isoform 11beta-HSD2); cortisone + NADPH + H+ -> cortisol + NADP+ (the reaction is catalyzed by isoform 11beta-HSD1)
Cofactors: NAD+; NADPH
Expression: down-regulated (isoform 11beta-HSD2 expression is downregulated in patients with inflammatory bowel disease compared with controls); isoform 11beta-HSD1 expression does not vary in patients with inflammatory bowel disease compared with controls
Source tissue: colon (colonic tissue from inflammatory bowel disease patients and healthy controls)
Names used: 11beta-HSD1 (isoform); 11beta-HSD2 (isoform); 11beta-hydroxysteroid dehydrogenase

Zhou, C.; Ye, F.; Wu, H.; Ye, H.; Chen, Q. Recent advances in the study of 11beta-hydroxysteroid dehydrogenase type 2 (11beta-HSD2) inhibitors (2017), Environ. Toxicol. Pharmacol., 52, 47-53 .
Organisms: Homo sapiens, Rattus norvegicus
Protein: HSD11B2 (P80365) [Homo sapiens]; A0A1B0GWP2 [Rattus norvegicus]
Natural substrates and products: corticosterone + NAD+ -> 11-dehydrocorticosterone + NADH + H+ [Homo sapiens, Rattus norvegicus]; cortisol + NAD+ -> cortisone + NADH + H+ [Homo sapiens, Rattus norvegicus]
Cofactors: NAD+ [Homo sapiens, Rattus norvegicus]
Inhibitors (-): 2-bis-(4-hydroxyphenyl)-1,1,1-trichloroethane [Homo sapiens, Rattus norvegicus]; 3-monoglucuronyl-glycyrrhetinic acid [Homo sapiens, Rattus norvegicus]; bisphenol A (weak inhibition of isoform 11beta-HSD2, 51.16% inhibition at 0.1 mM) [Homo sapiens]; bisphenol A (weak inhibition of isoform 11beta-HSD2, 41.61% inhibition at 0.1 mM) [Rattus norvegicus]; bortezomib [Homo sapiens]; butylated hydroxyanisole (highly selective inhibitor of isoform 11beta-HSD2) [Homo sapiens, Rattus norvegicus]; danazol (competitive inhibition) [Homo sapiens]; dibutyltin [Homo sapiens]; diethyldithiocarbamate (uncompetitive inhibition of isoform 11beta-HSD2) [Homo sapiens]; diphenyltin [Homo sapiens]; Disulfiram (potent inhibitor of isoform 11beta-HSD2) [Homo sapiens]; fluoxymesterone (potent inhibitor of isoform 11beta-HSD2) [Homo sapiens]; glycyrrhetinic acid [Homo sapiens]; glycyrrhizin [Homo sapiens, Rattus norvegicus]; maneb [Homo sapiens]; not inhibited by perfluorobutane sulfonic acid [Homo sapiens, Rattus norvegicus]; oxymesterone [Homo sapiens]; oxymetholone [Homo sapiens]; perfluorohexane sulfonate [Homo sapiens, Rattus norvegicus]; perfluorooctane sulfonate [Homo sapiens, Rattus norvegicus]; Perfluorooctanoic acid [Homo sapiens, Rattus norvegicus]; pyrrolidine dithiocarbamate [Homo sapiens]; testosterone [Homo sapiens]; thiram (potent inhibitor of isoform 11beta-HSD2) [Homo sapiens]; tributyltin [Homo sapiens]; Triphenyltin [Homo sapiens]; zearalenone (selective inhibitor of isoform 11beta-HSD2) [Homo sapiens, Rattus norvegicus]; zineb [Homo sapiens]; ziram [Homo sapiens, Rattus norvegicus]
IC50: 0.000000048 mM for perfluorooctane sulfonate (pH and temperature not specified in the publication) [Homo sapiens]; 0.000000293 mM for perfluorooctane sulfonate (pH and temperature not specified in the publication) [Rattus norvegicus]; 0.0000038 mM for Perfluorooctanoic acid (pH and temperature not specified in the publication) [Rattus norvegicus]; 0.00001897 mM for perfluorohexane sulfonate (pH and temperature not specified in the publication) [Homo sapiens]; 0.00002441 mM for Perfluorooctanoic acid (pH and temperature not specified in the publication) [Homo sapiens]; 0.00006 mM for fluoxymesterone (pH and temperature not specified in the publication) [Homo sapiens]; 0.00006287 mM for perfluorohexane sulfonate (pH and temperature not specified in the publication) [Rattus norvegicus]; 0.000128 mM for Disulfiram (pH and temperature not specified in the publication) [Homo sapiens]; 0.000132 mM for thiram (pH and temperature not specified in the publication) [Homo sapiens]; 0.000256 mM for glycyrrhetinic acid (pH and temperature not specified in the publication) [Homo sapiens]; 0.00071 mM for oxymetholone (pH and temperature not specified in the publication) [Homo sapiens]; 0.00074 mM for danazol (pH and temperature not specified in the publication) [Homo sapiens]; 0.000753 mM for maneb (pH and temperature not specified in the publication) [Homo sapiens]; 0.00096 mM for oxymesterone (pH and temperature not specified in the publication) [Homo sapiens]; 0.00137 mM for testosterone (pH and temperature not specified in the publication) [Homo sapiens]; 0.00142 mM for diphenyltin (pH and temperature not specified in the publication) [Homo sapiens]; 0.0017 mM for diethyldithiocarbamate (pH and temperature not specified in the publication) [Homo sapiens]; 0.0019 mM for tributyltin (pH and temperature not specified in the publication) [Homo sapiens]; 0.00195 mM for dibutyltin (pH and temperature not specified in the publication) [Homo sapiens]; 0.00319 mM for Triphenyltin (pH and temperature not specified in the publication) [Homo sapiens]; 0.0063 mM for pyrrolidine dithiocarbamate (pH and temperature not specified in the publication) [Homo sapiens]; 0.01296 mM for 2-bis-(4-hydroxyphenyl)-1,1,1-trichloroethane (pH and temperature not specified in the publication) [Rattus norvegicus]; 0.01399 mM for butylated hydroxyanisole (pH and temperature not specified in the publication) [Homo sapiens]; 0.01481 mM for bisphenol A (pH and temperature not specified in the publication) [Homo sapiens]; 0.01939 mM for bisphenol A (pH and temperature not specified in the publication) [Rattus norvegicus]; 0.031 mM for zineb (pH and temperature not specified in the publication) [Homo sapiens]; 0.05557 mM for 2-bis-(4-hydroxyphenyl)-1,1,1-trichloroethane (pH and temperature not specified in the publication) [Homo sapiens]; 0.06925 mM for butylated hydroxyanisole (pH and temperature not specified in the publication) [Rattus norvegicus]
Localisation: microsome [Homo sapiens, Rattus norvegicus]
Source tissue: HEK-293 cell [Homo sapiens]; JURKAT cell [Homo sapiens]; kidney [Homo sapiens, Rattus norvegicus]; placenta [Homo sapiens, Rattus norvegicus]; testis [Homo sapiens, Rattus norvegicus]
Names used: 11beta-HSD2 [Homo sapiens, Rattus norvegicus]; 11beta-hydroxysteroid dehydrogenase type 2 [Homo sapiens, Rattus norvegicus]

Hardy, R.S.; Fenton, C.; Croft, A.P.; Naylor, A.J.; Begum, R.; Desanti, G.; Buckley, C.D.; Lavery, G.; Cooper, M.S.; Raza, K. 11 Beta-hydroxysteroid dehydrogenase type 1 regulates synovitis, joint destruction, and systemic bone loss in chronic polyarthritis (2018), J. Autoimmun., 92, 104-113 .
Organisms: Mus musculus
Protein: Hsd11b1 (P50172)
Natural substrates and products: 11-dehydrocorticosterone + NADPH + H+ -> corticosterone + NADP+
Function: malfunction (global deletion of isoform 11beta-HSD1 drives an enhanced inflammatory phenotype, characterized by florid synovitis, joint destruction and systemic bone loss. This is associated with increased pannus invasion into subchondral bone, a marked polarisation towards pro-inflammatory M1 macrophages at sites of inflammation and increased osteoclast numbers); physiological function (isoform 11beta-HSD1 plays a fundamental role in the suppression of synovitis, joint destruction, and systemic bone loss)
Source tissue: bone
Names used: 11 beta-hydroxysteroid dehydrogenase type 1; 11beta-HSD1

Ganjoo, A.; Tripathi, A.; Chetti, P. Structural assessment and identification of 11beta-hydroxysteroid dehydrogenase type 1 inhibitors (2020), J. Biomol. Struct. Dyn., 38, 4928-4937 .
Organisms: Homo sapiens
Protein: HSD11B1 (P28845)
Natural substrates and products: corticosterone + NADP+ -> 11-dehydrocorticosterone + NADPH + H+; cortisol + NADP+ <=> cortisone + NADPH + H+; cortisone + NADPH + H+ <=> cortisol + NADP+ (preferred direction of reaction)
Cofactors: NADP+; NADPH
Inhibitors (-): (3S)-1-(3-chloro-2-methylbenzene-1-sulfonyl)-N-cyclohexylpiperidine-3-carboxamide (INCB-13739, selective inhibitor for isoform 11beta-HSD1); 4-(cyclopentylsulfanyl)-3-[[1-(2,4-dichlorobenzamido)cyclopropyl]methoxy]-N-[(1R,2s,3S,5s,7s)-5-hydroxyadamantan-2-yl]-1,2-oxazole-5-carboxamide; AZD-4017 (selective inhibitor for isoform 11beta-HSD1); INCB-13739 (selective inhibitor for isoform 11beta-HSD1); UE2343 (selective inhibitor for isoform 11beta-HSD1); [(1R,3r,5S)-3-hydroxy-3-(pyrimidin-2-yl)-8-azabicyclo[3.2.1]octan-8-yl][5-(1H-pyrazol-4-yl)thiophen-3-yl]methanone (selective inhibitor for isoform 11beta-HSD1)
Names used: 11beta-HSD1; 11beta-hydroxysteroid dehydrogenase type 1

Beck, K.R.; Inderbinen, S.G.; Kanagaratnam, S.; Kratschmar, D.V.; Jetten, A.M.; Yamaguchi, H.; Odermatt, A. 11beta-Hydroxysteroid dehydrogenases control access of 7beta,27-dihydroxycholesterol to retinoid-related orphan receptor gamma (2019), J. Lipid Res., 60, 1535-1546 .
Organisms: Homo sapiens
Protein: HSD11B1 (P28845), HSD11B2 (R4GN04)
Natural substrates and products: 7-keto,27-hydroxycholesterol + NADP+ <=> 7beta,27-dihydroxycholesterol + NADPH + H+ (the reaction is catalyzed by isoform 11beta-HSD1); 7-oxo-cholesterol + NADP+ -> 7beta-hydroxycholesterol + NADPH + H+; 7beta,27-dihydroxycholesterol + NADH + H+ <=> 7-keto,27-hydroxycholesterol + NAD+ (the reaction is catalyzed by isoform 11beta-HSD2); cortisol + NAD+ -> cortisone + NADH + H+ (the reaction is catalyzed by isoform 11beta-HSD2); cortisone + NADPH + H+ -> cortisol + NADP+ (the reaction is catalyzed by isoform 11beta-HSD1)
Substrates and products: neither 7alpha-hydroxycholesterol nor 7betha-hydroxycholesterol is oxidized by isoform 11beta-HSD1
Inhibitors (-): 7-keto,27-hydroxycholesterol (potent inhibitor of the isoform 11beta-HSD1-dependent oxoreduction of cortisone); 7beta,27-dihydroxycholesterol (potent inhibitor of the isoform 11beta-HSD2-dependent oxidation of cortisol); glycyrrhetinic acid (inhibitor of isoform 11beta-HSD2); 7alpha,27-dihydroxycholesterol does not inhibit the enzyme isoform 11beta-HSD1 activity at concentrations up to 0.01 mM; 7alpha,27-dihydroxycholesterol does not inhibit the enzyme isoform 11beta-HSD2 activity at concentrations up to 0.01 mM; T0504 (inhibitor of 11beta-HSD1)
IC50: 0.000011 mM for 7beta,27-dihydroxycholesterol (isoform 11beta-HSD2, at pH 7.4, temperature not specified in the publication); 0.000015 mM for 7-keto,27-hydroxycholesterol (isoform 11beta-HSD2, at pH 7.4, temperature not specified in the publication); 0.000357 mM for 7-keto,27-hydroxycholesterol (isoform 11beta-HSD1, at pH 7.4, temperature not specified in the publication); 0.003 mM for 7beta,27-dihydroxycholesterol (isoform 11beta-HSD1, at pH 7.4, temperature not specified in the publication)
KM: 0.000039 mM for 7-keto,27-hydroxycholesterol (isoform 11beta-HSD1, at pH 7.4, temperature not specified in the publication); 0.000056 mM for 7beta,27-dihydroxycholesterol (isoform 11beta-HSD2, at pH 7.4, temperature not specified in the publication)
Function: metabolism (isoform 11beta-HSD1 controls retinoid-related orphan receptor gamma activity); metabolism (isoform 11beta-HSD2 controls retinoid-related orphan receptor gamma activity)
Localisation: microsome
Source tissue: colonic cancer cell; HEK-293 cell; SW-620 cell
Names used: 11beta-HSD1; 11beta-HSD2; 11beta-hydroxysteroid dehydrogenase type 1; 11beta-hydroxysteroid dehydrogenase type 2

Loerz, C.; Maser, E. The cortisol-activating enzyme 11beta-hydroxysteroid dehydrogenase type 1 in skeletal muscle in the pathogenesis of the metabolic syndrome (2017), J. Steroid Biochem. Mol. Biol., 174, 65-71 .
Organisms: Homo sapiens
Protein: HSD11B1 (P28845)
Natural substrates and products: cortisone + NADPH + H+ -> cortisol + NADP+
Inhibitors (-): carbenoxolone; PF-877423
Function: metabolism (prereceptor glucocorticoid metabolism by 11beta-HSD1 is implicated in the pathogenesis of the metabolic syndrome)
Expression: down-regulated (isoform 11beta-HSD1 enzyme activity is decreased in diabetic subjects); up-regulated (isoform 11beta-HSD1 mRNA expression and enzyme activity is up-regulated by physiological concentrations of cortisol. After treatment with dexamethasone, isoform 11beta-HSD1 mRNA expression increases in both diabetics and controls)
Source tissue: myoblast; skeletal muscle
Names used: 11beta-HSD1; 11beta-hydroxysteroid dehydrogenase type 1

Gent, R.; du Toit, T.; Bloem, L.M.; Swart, A.C. The 11beta-hydroxysteroid dehydrogenase isoforms pivotal catalytic activities yield potent C11-oxy C19 steroids with 11betaHSD2 favouring 11-ketotestosterone, 11-ketoandrostenedione and 11-ketoprogesterone biosynthesis (2019), J. Steroid Biochem. Mol. Biol., 189, 116-126 .
Organisms: Homo sapiens
Protein: HSD11B2 (P80365)
Natural substrates and products: cortisol + NAD+ -> cortisone + NADH + H+
Substrates and products: 11beta-hydroxy-5alpha-androstane-3,17-dione + NAD+ -> 11-keto-5alpha-androstane-3,17-dione + NADH + H+; 11beta-hydroxyandrostenedione + NAD+ -> 11-ketoandrostenedione + NADH + H+; 11beta-hydroxyandrosterone + NAD+ -> 11-ketoandrosterone + NADH + H+; 11beta-hydroxydihydrotestosterone + NAD+ -> 11-ketodihydrotestosterone + NADH + H+; 11beta-hydroxyprogesterone + NAD+ -> 11-ketoprogesterone + NADH + H+; 11beta-hydroxytestosterone + NAD+ -> 11-ketotestosterone + NADH + H+; 21-deoxycortisol + NAD+ -> 21-deoxycortisone + NADH + H+; 5alpha-pregnan-11beta,17alpha-diol-3,20-dione + NAD+ -> 5alpha-pregnan-17alpha-ol-3,11,20-trione + NADH + H+; 5alpha-pregnan-3alpha,11beta,17alpha-triol-20-one + NAD+ -> 5alpha-pregnan-3alpha,17alpha-diol-11,20-dione + NADH + H+
Inhibitors (-): 11alpha-hydroxyprogesterone
KM: 0.000023 mM for 11beta-hydroxyprogesterone (isoform 11betaHSD2, pH and temperature not specified in the publication); 0.000147 mM for 11beta-hydroxytestosterone (isoform 11betaHSD2, pH and temperature not specified in the publication); 0.000685 mM for 11beta-hydroxyandrostenedione (isoform 11betaHSD2, pH and temperature not specified in the publication)
Source tissue: LNCaP cell; prostate gland
Cloning: expressed in HEK-293 cells
Names used: 11beta-hydroxysteroid dehydrogenase; 11betaHSD2

Beck, K.R.; Kanagaratnam, S.; Kratschmar, D.V.; Birk, J.; Yamaguchi, H.; Sailer, A.W.; Seuwen, K.; Odermatt, A. Enzymatic interconversion of the oxysterols 7beta,25-dihydroxycholesterol and 7-keto,25-hydroxycholesterol by 11beta-hydroxysteroid dehydrogenase type 1 and 2 (2019), J. Steroid Biochem. Mol. Biol., 190, 19-28 .
Organisms: Homo sapiens, Mus musculus
Protein: HSD11B1 (P28845), HSD11B2 (P80365) [Homo sapiens]; Hsd11b1 (P50172), Hsd11b2 (P51661) [Mus musculus]
Natural substrates and products: cortisol + NAD+ -> cortisone + NADH + H+ [Homo sapiens, Mus musculus]; cortisone + NADPH + H+ -> cortisol + NADP+ [Homo sapiens, Mus musculus]
Substrates and products: 7-keto,25-hydroxycholesterol + NADPH + H+ -> 7beta,25-dihydroxycholesterol + NADP+ [Homo sapiens, Mus musculus]; 7-ketocholesterol + NADPH + H+ -> 7beta-hydroxycholesterol + NADP+ [Homo sapiens, Mus musculus]; 7beta,25-dihydroxycholesterol + NAD+ -> 7-keto,25-hydroxycholesterol + NADH + H+ [Homo sapiens, Mus musculus]; corticosterone + NAD+ -> 11-dehydrocorticosterone + NADH + H+ [Mus musculus]
Metals and ions: Mg2+ (1 mM used in assay conditions) [Homo sapiens, Mus musculus]
Inhibitors (-): 7-keto,25-hydroxycholesterol (inhibits the oxoreduction of cortisone to cortisol by the recombinant isoform 11beta-HSD1) [Homo sapiens]; 7-keto,25-hydroxycholesterol [Mus musculus]; 7alpha,25-Dihydroxycholesterol [Homo sapiens]; 7beta,25-dihydroxycholesterol [Homo sapiens, Mus musculus]; glycyrrhetinic acid [Homo sapiens]; not inhibited by 7alpha,25-dihydroxycholesterol [Homo sapiens]; isoform 11beta-HSD2 is not inhibited by 7alpha,25-dihydroxycholesterol [Mus musculus]; T0504 [Homo sapiens]
IC50: 0.000049 mM for 7-keto,25-hydroxycholesterol (recombinant isoform 11beta-HSD2, at pH 7.4 and 37°C) [Homo sapiens]; 0.000053 mM for 7-keto,25-hydroxycholesterol (recombinant isoform 11beta-HSD1, at pH 7.4 and 37°C) [Mus musculus]; 0.000091 mM for 7beta,25-dihydroxycholesterol (recombinant isoform 11beta-HSD2, at pH 7.4 and 37°C) [Homo sapiens]; 0.000119 mM for 7beta,25-dihydroxycholesterol (recombinant isoform 11beta-HSD1, at pH 7.4 and 37°C) [Mus musculus]; 0.000405 mM for 7-keto,25-hydroxycholesterol (recombinant isoform 11beta-HSD1, at pH 7.4 and 37°C) [Homo sapiens]; 0.002 mM for 7-keto,25-hydroxycholesterol (IC50 of more than 0.002 mM, recombinant isoform 11beta-HSD2, at pH 7.4 and 37°C) [Mus musculus]; 0.003 mM for 7beta,25-dihydroxycholesterol (IC50 of more than 0.003 mM, recombinant isoform 11beta-HSD1, at pH 7.4 and 37°C) [Homo sapiens]; 0.003 mM for 7beta,25-dihydroxycholesterol (recombinant isoform 11beta-HSD2, at pH 7.4 and 37°C) [Mus musculus]
KM: 0.000029 mM for 7beta,25-dihydroxycholesterol (recombinant isoform 11beta-HSD1, at pH 7.4 and 37°C) [Homo sapiens]; 0.000556 mM for 7beta,25-dihydroxycholesterol (recombinant isoform 11beta-HSD2, at pH 7.4 and 37°C) [Homo sapiens]
Localisation: microsome [Homo sapiens, Mus musculus]
Source tissue: HEK-293 cell [Homo sapiens]; kidney [Mus musculus]
Names used: 11beta-HSD1 [Homo sapiens, Mus musculus]; 11beta-HSD2 [Homo sapiens, Mus musculus]; 11beta-hydroxysteroid dehydrogenase type 1 [Homo sapiens, Mus musculus]; 11beta-hydroxysteroid dehydrogenase type 2 [Homo sapiens, Mus musculus]

Cabrera Perez, L.C.; Padilla-Martinez, I.I.; Cruz, A.; Correa Basurto, J.; Miliar Garcia, A.; Hernandez Zavala, A.A.; Gomez Lopez, M.; Rosales Hernandez, M.C. Design, synthesis, molecular docking and in vitro evaluation of benzothiazole derivatives as 11beta-hydroxysteroid dehydrogenase type 1 inhibitors (2020), Mol. Divers., 24, 971-984 .
Organisms: Rattus norvegicus
Protein: Hsd11b1 (P16232)
Natural substrates and products: corticosterone + NADPH + H+ -> corticosterol + NADP+; cortisone + NADPH + H+ -> cortisol + NADP+
Inhibitors (-): (2S)-2-[[(E)-[(1,3-benzothiazol-2-yl)imino](methylsulfanyl)methyl]amino]-3-(4-hydroxyphenyl)propanoic acid; (E)-5-((benzo[d]thiazol-2-ylimino)(methylthio)methylamino)-2-hydroxybenzoic acid; 2-hydroxy-5-[[(E)-[(5-methoxy-1,3-benzothiazol-2-yl)imino](methylsulfanyl)methyl]amino]benzoic acid; 2-hydroxy-5-[[(E)-[(5-methyl-1,3-benzothiazol-2-yl)imino](methylsulfanyl)methyl]amino]benzoic acid; 2-hydroxy-5-[[(E)-[(6-methoxy-1,3-benzothiazol-2-yl)imino](methylsulfanyl)methyl]amino]benzoic acid; 2-hydroxy-5-[[(E)-[(6-methyl-1,3-benzothiazol-2-yl)imino](methylsulfanyl)methyl]amino]benzoic acid; 2-hydroxy-5-[[(E)-[(7-methoxy-1,3-benzothiazol-2-yl)imino](methylsulfanyl)methyl]amino]benzoic acid; 2-hydroxy-5-[[(E)-[(7-methyl-1,3-benzothiazol-2-yl)imino](methylsulfanyl)methyl]amino]benzoic acid; 5-[[(E)-[(5-chloro-1,3-benzothiazol-2-yl)imino](methylsulfanyl)methyl]amino]-2-hydroxybenzoic acid; 5-[[(E)-[(5-ethoxy-1,3-benzothiazol-2-yl)imino](methylsulfanyl)methyl]amino]-2-hydroxybenzoic acid; 5-[[(E)-[(5-fluoro-1,3-benzothiazol-2-yl)imino](methylsulfanyl)methyl]amino]-2-hydroxybenzoic acid; 5-[[(E)-[(6-chloro-1,3-benzothiazol-2-yl)imino](methylsulfanyl)methyl]amino]-2-hydroxybenzoic acid; 5-[[(E)-[(6-ethoxy-1,3-benzothiazol-2-yl)imino](methylsulfanyl)methyl]amino]-2-hydroxybenzoic acid; 5-[[(E)-[(6-fluoro-1,3-benzothiazol-2-yl)imino](methylsulfanyl)methyl]amino]-2-hydroxybenzoic acid; 5-[[(E)-[(7-chloro-1,3-benzothiazol-2-yl)imino](methylsulfanyl)methyl]amino]-2-hydroxybenzoic acid; 5-[[(E)-[(7-ethoxy-1,3-benzothiazol-2-yl)imino](methylsulfanyl)methyl]amino]-2-hydroxybenzoic acid; 5-[[(E)-[(7-fluoro-1,3-benzothiazol-2-yl)imino](methylsulfanyl)methyl]amino]-2-hydroxybenzoic acid; carbenoxolone; clobenzorex; PF-877423; resveratrol; SAR184841
KM: 0.193 mM for cortisone (at pH 7.5 and 37°C)
Function: malfunction (the inhibition of isoform 11beta-HSD1 attenuates the development of type 2 diabetes mellitus, insulin resistance, metabolic syndrome and other diseases mediated by excessive cortisol production)
Source tissue: white adipose tissue
Names used: 11-beta hydroxysteroid dehydrogenase type 1; 11beta-HSD1; 11beta-hydroxysteroid dehydrogenase type 1

Shearer, F.J.G.; Wyrwoll, C.S.; Holmes, M.C. The role of 11beta-hydroxy steroid dehydrogenase type 2 in glucocorticoid programming of affective and cognitive behaviours (2019), Neuroendocrinology, 109, 257-265 .
Organisms: Mus musculus
Protein: Hsd11b2 (P51661)
Natural substrates and products: cortisol + NAD+ -> cortisone + NADH + H+
Function: malfunction (feto-placental deletion of isoform HSD2 results in a reduced birthweight and the development of anxiety- and depression-like behaviours in adult mice. Brain-specific HSD2 removal also generates adult phenotypes of depressive-like behaviour and memory deficits); physiological function (isoform HSD2 expression protects the serotonin system in development)
Source tissue: brain; fetus; placenta
Names used: 11beta-hydroxy steroid dehydrogenase type 2; HSD2

Lee, N.R.; Kim, B.J.; Lee, C.H.; Lee, Y.B.; Lee, S.; Hwang, H.J.; Kim, E.; Kim, S.H.; Lee, M.G.; Lee, S.E.; Lavery, G.G.; Choi, E.H. Role of 11beta-hydroxysteroid dehydrogenase type 1 in the development of atopic dermatitis (2020), Sci. Rep., 10, 20237 .
Organisms: Homo sapiens, Mus musculus
Protein: HSD11B1 (P28845) [Homo sapiens]; Hsd11b1 (P50172) [Mus musculus]
Natural substrates and products: cortisone + NADPH + H+ -> cortisol + NADP+ [Homo sapiens, Mus musculus]
Inhibitors (-): (1'-[(adamantan-2-yl)carbamoyl]-7-bromo-2,3-dihydrospiro[indene-1,4'-piperidin]-3-yl)acetic acid (selective isoform 11beta-HSD1 inhibitor) [Homo sapiens, Mus musculus]
Function: malfunction (inhibition of isoform 11beta-HSD1 aggravates the development of atopic dermatitis and increases serum cytokine levels associated with atopic dermatitis. Mice with whole-body knockout of11beta-HSD1 develop significantly worse atopic dermatitis upon induction by oxazolone) [Mus musculus]; physiological function (isoform 11beta-HSD1 is a major factor affecting atopic dermatitis pathophysiology via suppression of atopic inflammation due to the modulation of active glucocorticoid in the skin) [Homo sapiens, Mus musculus]
Expression: down-regulated (epidermal isoform 11beta-HSD1 expression is decreased in the lesional skin of patients with atopic dermatitis) [Homo sapiens]; up-regulated (the expression of isoform 11beta-HSD1 in the epidermis of atopic dermatitis lesions is higher than that in the epidermis of healthy controls) [Mus musculus]
Source tissue: epidermis [Homo sapiens, Mus musculus]; keratinocyte [Homo sapiens]; NHEK cell [Homo sapiens]; skin [Homo sapiens, Mus musculus]
Names used: 11beta-HSD1 [Homo sapiens, Mus musculus]; 11beta-hydroxysteroid dehydrogenase type 1 [Homo sapiens, Mus musculus]

Inderbinen, S.G.; Zogg, M.; Kley, M.; Smiesko, M.; Odermatt, A. Species-specific differences in the inhibition of 11beta-hydroxysteroid dehydrogenase 2 by itraconazole and posaconazole (2021), Toxicol. Appl. Pharmacol., 412, 115387 .
Organisms: Danio rerio, Homo sapiens, Mus musculus, Rattus norvegicus
Protein: hsd11b2 (Q6P0H9) [Danio rerio]; HSD11B2 (P80365) [Homo sapiens]; Hsd11b2 (P51661) [Mus musculus]; Hsd11b2 (P50233) [Rattus norvegicus]
Natural substrates and products: cortisone + NADH + H+ -> cortisol + NAD+ [Homo sapiens, Mus musculus, Danio rerio, Rattus norvegicus]
Metals and ions: Mg2+ (1 mM used in assay conditions) [Homo sapiens, Mus musculus, Danio rerio, Rattus norvegicus]
Inhibitors (-): hydroxyitraconazole [Danio rerio, Homo sapiens, Mus musculus, Rattus norvegicus]; itraconazole [Danio rerio, Homo sapiens, Rattus norvegicus]; itraconazole (95% residual activity at 0.03 mM) [Mus musculus]; posaconazole [Danio rerio, Homo sapiens, Mus musculus, Rattus norvegicus]
IC50: 0.000122 mM for itraconazole (at pH 7.4 and 37°C) [Homo sapiens]; 0.000187 mM for hydroxyitraconazole (at pH 7.4 and 37°C) [Homo sapiens]; 0.000512 mM for posaconazole (at pH 7.4 and 37°C) [Homo sapiens]; 0.000729 mM for itraconazole (at pH 7.4 and 37°C) [Rattus norvegicus]; 0.000835 mM for posaconazole (at pH 7.4 and 37°C) [Rattus norvegicus]; 0.00113 mM for hydroxyitraconazole (at pH 7.4 and 37°C) [Rattus norvegicus]; 0.00748 mM for hydroxyitraconazole (at pH 7.4 and 37°C) [Danio rerio]; 0.008212 mM for posaconazole (at pH 7.4 and 37°C) [Mus musculus]; 0.0098 mM for itraconazole (at pH 7.4 and 37°C) [Danio rerio]; 0.0101 mM for posaconazole (at pH 7.4 and 37°C) [Danio rerio]; 0.0119 mM for hydroxyitraconazole (at pH 7.4 and 37°C) [Mus musculus]
Source tissue: HEK-293 cell [Homo sapiens]
Names used: 11beta-HSD2 [Homo sapiens, Mus musculus, Danio rerio, Rattus norvegicus]; 11beta-hydroxysteroid dehydrogenase 2 [Homo sapiens, Mus musculus, Danio rerio, Rattus norvegicus]